ZFP91-CNTF (Homo sapiens): relations recorded in Comparative Toxicogenomics Database

ZFP91-CNTF is affected by acrylamide [PMID 32763439]; cisplatin [PMID 27392435].